L-valine Biosynthesis

ModelSEED biochemistry holds 6 reactions in this class.

Broader classes: Proteinogenic Amino Acid Biosynthesis; Amino Acid Biosynthesis

Reactions placed directly in the class:
L-Valine:2-oxoglutarate aminotransferase (rxn00903): 2-Oxoglutarate + L-Valine <=> L-Glutamate + 3-Methyl-2-oxobutanoate. EC 2.6.1.42, 2.6.1.6
pyruvate:pyruvate acetaldehydetransferase (decarboxylating) (rxn15021): 2 Pyruvate + H+ => CO2 + (S)-2-Acetolactate. EC 2.2.1.6, 4.1.3.18
(R)-2,3-Dihydroxy-3-methylbutanoate:NADP+ oxidoreductase (isomerizing) (rxn15466): NADP + (R)-2,3-Dihydroxy-3-methylbutanoate <=> NADPH + H+ + (S)-2-Acetolactate. EC 1.1.1.86; dG'0 6.4 +/- 0.3 kcal/mol (eQuilibrator)
acetohydroxy acid reductoisomerase (rxn19027): NADP + DIOH-ISOVALERATE <=> NADPH + H+ + (S)-2-Acetolactate. EC 1.1.1.86; dG'0 6.4 +/- 0.3 kcal/mol (eQuilibrator)
(R)-2,3-Dihydroxy-3-methylbutanoate hydro-lyase (rxn15467): (R)-2,3-Dihydroxy-3-methylbutanoate => H2O + 3-Methyl-2-oxobutanoate. EC 4.2.1.9; dG'0 -6.8 +/- 0.4 kcal/mol (eQuilibrator)
alpha,beta-dihydroxyisovalerate dehydratase (rxn19544): DIOH-ISOVALERATE => H2O + 3-Methyl-2-oxobutanoate. EC 4.2.1.9; dG'0 -6.8 +/- 0.4 kcal/mol (eQuilibrator)